Serpinf1 (MGI:MGI:108080)
Organism: Mus musculus
Type: Gene Ontology causal activity model

Annotated activities:
- Serpinf1 acts causally upstream of or within negative regulation of epithelial cell proliferation involved in prostate gland development [mutant phenotype: PMID 12740569]
Other statements:
- Serpinf1 (located in extracellular region) [direct assay: PMID 15020256]